Organism: Homo sapiens
Source: CORUM
Cell line: HEK293T and A549 cells, infected with SEV cells
Purification: anti bait coimmunoprecipitation
Reference: PMID 34239064

Subunits (3):
- RIGI (RNA sensor RIG-I): Antiviral innate immune response receptor RIG-I
- MAVS (mitochondrial antiviral signaling protein): Mitochondrial antiviral-signaling protein
- TRIM31 (tripartite motif containing 31): E3 ubiquitin-protein ligase TRIM31

Complex: DDX58-MAVS-TRIM31 complex
TRIM31 and RIG-I associate with endogenous MAVS after infection with SeV. This association is impeded by SARS2-N protein (SARS2-NP). The authors confirmed that ectopic SARS2-NP expression inhibits TRIM31-mediated-poly-ubiquitination and aggregation of MAVS leading to down-regulation of the interferon response favouring the infectious process.
Synonyms: RIG-I-MAVS-TRIM31 complex
Functions: pattern recognition receptor signaling pathway; modulation by virus of host process; positive regulation of type I interferon production; RIG-I signaling pathway; innate immune response; defense response to virus
